# AF4/FMR2 family member 3
KEGG ortholog K15195
Symbol: AFF3

Diseases:
- KINSSHIP syndrome (H02743)

Functional classification:
- KEGG Orthology (KO) > Brite Hierarchies > Protein families: genetic information processing > Transcription machinery
- Transcription machinery > Eukaryotic type > RNA polymerase II system > Other transcription-related factors > Others

Genes in model organisms:
- Homo sapiens (human): AFF3
- Mus musculus (house mouse): Aff3
- Rattus norvegicus (rat): Aff3
- Danio rerio (zebrafish): aff3

References:
- Melko M et al. Functional characterization of the AFF (AF4/FMR2) family of RNA-binding proteins: insights into the molecular pathology of FRAXE intellectual disability. Hum Mol Genet 20:1873-85 (2011) doi:10.1093/hmg/ddr069
